SLC7A7 (solute carrier family 7 (cationic amino acid transporter, y+ system), member 7)
Signalling relations curated in SPIKE. Organism: Homo sapiens.

Upstream: CREB1 activates (+) SLC7A7 by transcription regulation. CREB1 TF target genes [Sherman 2010, PMID 20864035]